Proposed pathways for inducing SR Ca2+ leak during Beta-adrenergic signaling and stretch in a ventricular cardiomyocyte
Arrhythmogenic Mechanisms in Heart Failure: Linking β-Adrenergic Stimulation, Stretch, and Calcium. Daniel M. Johnson, et al. Front Physiol. 2018;9:1453. PMC6196916, FIGURE 2

Proposed pathways for inducing SR Ca2+ leak during β-adrenergic signaling and stretch in a ventricular cardiomyocyte. (A) β-AR raises cAMP levels via Gs-protein-dependent activation of AC that activates both PKA and Epac. PKA phosphorylates LTCC and PLB leading to more Ca2+ influx and faster uptake by SERCA into the SR. Epac activates nNOS and CaMKII via an PI3K and AkT signaling cascade promoting SR Ca2+ leak via RyR phosphorylation. The broken line indicates a cAMP and Epac-independent pathway for local activation of nNOS targeted to RyR in the dyad. RyR not coupled to LTCC in T-tubules are not modulated by CaMKII and nNOS. eNOS is localized to caveolae and exerts negative effects on LTCC during β-adrenergic stimulation. (B) Mechanotransduction involves ROS and NO for RyR activation. The ROS and NO pathway are independent and operate on different timescales via different mechanosensors. NOX2 produces ROS near RyR in the dyad increasing RyR activity possibly via oxidation of CaMKII. With a delay, nNOS is activated via an unknown mechanosensing mechanism. The enhanced SR Ca2+ leak promotes Ca2+ waves that activate a transient inward NCX current causing DAD. Caveolar eNOS is activated by stretch via PI3K-Akt and positively modulates EC coupling outside the dyad by mechanisms that are incompletely understood. See text for further details. AC, adenyl cyclase; β-AR, β-adrenergic receptor; cAMP, cyclic adenosine 3’,5’-monophosphate; CaMKII, Ca2+/calmodulin-dependent protein kinase II; EC, excitation contraction; DAD, delayed afterdepolarizations; eNOS, endothelial nitric oxide synthase; Epac, exchange protein activated by cAMP; LTCC, L-type Ca channel; NCX, Na+/Ca2+ exchanger; NO, nitric oxide; NOX2, NADPH oxidase type 2; nNOS, neuronal nitric oxide synthase; PI3K, phosphoinositide 3-kinase; PKA, protein kinase A; PLB, phospholamban; ROS, reactive oxygen species; RyR, ryanodine receptor; SERCA, SR Ca2+-ATPase; SR, sarcoplasmic reticulum.
